16-Ketoestradiol
KEGG compound C14383
Also called: 16-Oxo-17beta-estradiol

## Properties
* Formula: C18H22O3
* Exact mass: 286.1569
* Mol weight: 286.36

## Classification
* Lipids > ST  Sterol lipids > ST02 Steroids > ST0201 C18 steroids (estrogens) and derivatives

## Cross-references
* CAS: 566-75-6
* PubChem: 17395383
* LIPIDMAPS: LMST02010047
* NIKKAJI: J108.088A
